Drug: Dextromethorphan hydrobromide (USP)
KEGG drug D00848
Also called: Dextromethorphan hydrobromide hydrate (JP19); Benylin DM (TN)

Properties
  Formula: C18H25NO. HBr. H2O
  Exact mass: 369.1303
  Mol weight: 370.32

Efficacy
  Antitussive

Targets
  SIGMAR1
  GRIN (NMDAR)

Pathways of the targets
  Neuroactive ligand-receptor interaction (hsa04080)
  Glutamatergic synapse (hsa04724)

Metabolism
  Enzyme: CYP2D6

Class
  Neuropsychiatric agent
  DG01498  NMDA receptor antagonist
  Metabolizing enzyme substrate
  DG01644  CYP2D6 substrate

Classification
  Anatomical Therapeutic Chemical (ATC) classification > R RESPIRATORY SYSTEM > R05 COUGH AND COLD PREPARATIONS > R05D COUGH SUPPRESSANTS, EXCL. COMBINATIONS WITH EXPECTORANTS > R05DA Opium alkaloids and derivatives > R05DA09 Dextromethorphan
  Therapeutic category of drugs in Japan > 2  Agents affecting individual organs > 22  Respiratory organ agents > 222  Antitussives > 2223  Dextromethorphans
  Classification of Japanese OTC drugs > Agents for respiratory organs > 26 Antitussives and expectorants
  Risk category of Japanese OTC drugs > Second-class OTC drugs > Inorganic and organic chemicals > Dextromethorphan
  Drug groups > Neuropsychiatric agent > DG01498  NMDA receptor antagonist > DG01078  Dextromethorphan
  Drug groups > Metabolizing enzyme substrate > DG01644  CYP2D6 substrate > DG01078  Dextromethorphan
  Target-based classification of drugs > Ion channels > Ligand-gated ion channels > Glutamate (ionotropic), NMDA > GRIN (NMDAR)
  Target-based classification of drugs > Transporters > Other transporters > Auxiliary transport proteins (TC:8.A) > SIGMAR1
  Drugs listed in the Japanese Pharmacopoeia > Chemicals
  Drug metabolizing enzymes and transporters [br08309.html] > Drug metabolizing enzymes

Comment
  Opium alkaloid, morhinan, nonnarcotic
  Therapeutic category: 2223
  ATC code: R05DA09
  Chemical structure group: DG01078
  Product (DG01078): D00848<JP>
  Product (mixture): D04340<JP> D10208<US> D11647<US> D11854<US> D12493<US>

Cross-references
  CAS: 6700-34-1
  PubChem: 7847913
  ChEBI: 4471
  LigandBox: D00848
  J-GLOBAL: J555.248F
